Ligand: tucatinib
Type: synthetic organic, approved drug

Targets:
- epidermal growth factor receptor [EGFR] (inhibitor, inhibition; pIC50 6.3; human; PMID 32241871)
- erb-b2 receptor tyrosine kinase 2 [ERBB2] (inhibitor, inhibition, selective; pIC50 8.2; human; PMID 32241871)
- erb-b2 receptor tyrosine kinase 4 [ERBB4] (inhibitor, inhibition; pIC50 6.5; human; PMID 32241871)